Target: HAUS5
Organism: Homo sapiens
Identifier: O94927
Protein name: HAUS augmin-like complex subunit 5

Regulation collected from pathway and interaction resources:
Binding partners, no direction known: HAUS6 [HINT, IntAct, Lit-BM-17; PMID 19369198, 33961781, 36114186, 20360068]

Intercellular roles and location: intracellular